Satellite_cells_self-renewal
Type: phenotype
Organism: Homo sapiens
Identifier: SIGNOR-PH100

Curated causal relations that act on it:
MAPK12 (Mitogen-activated protein kinase 12) increases the expression of Satellite_cells_self-renewal (phenotype) by transcriptional regulation (indirect).
  Evidence (PMID 29681515; Mus musculus, satellite cell, skeletal muscle): [...] we observed a significant diminution in the number of symmetric satellite stem cell (YFP–) divisions in p38 gamma siRNA-treated fibers, suggesting that p38 gamma is required for symmetric stem cell maintenance. Thus, loss of p38gamma greatly skewed the ratio of asymmetric to symmetric satellite stem cell divisions to favor asymmetric divisions and myogenic commitment at the expense of self-renewal

ROCK1 (Rho-associated protein kinase 1) up-regulates Satellite_cells_self-renewal (phenotype) by transcriptional regulation (indirect).
  Evidence (PMID 23290138; skeletal muscle): FN in the satellite cell niche is required for the maintenance of the overall satellite cell pool during muscle regeneration. Moreover, FN is necessary to potentiate Wnt7a signaling through the Fzd7/Scd4 receptor complex, which controls the regulation of satellite stem cell numbers